Relations of Homo sapiens KIAA1614-AS1 in Comparative Toxicogenomics Database, through Pathway Commons
Gene-to-gene relations here were derived automatically, often by joining two papers through a shared chemical. They need not mean that one gene acts on the other.

KIAA1614-AS1 controls expression of KIAA1614 [PMID 33656867].
KIAA1614-AS1 is affected by aristolochic acid A [PMID 33212167]; hydroxyl [PMID 33656867]; ozone [PMID 33656867].